MNXR174924: oligopeptide-transporting ATPase

Reaction: H(+) (MNXM1) [side 1] + ADP (MNXM40333) [side 1] + nodularin V (MNXM739188) [side 1] + phosphate (MNXM9) [side 1] = ATP (MNXM3) [side 1] + nodularin V (MNXM739188) [side 2] + H2O (WATER) [side 1]
Mass and charge balanced. Transport between compartments.
EC numbers: 3.6.3.23 (Transferred entry: 7.4.2.6)

The same reaction in each source database:
- ModelSEED rxn18611 (oligopeptide-transporting ATPase; 3.6.3.23-RXN.ce.metaexp.CPD-10388_CPD-10388; ATP phosphohydrolase (oligopeptide-importing); oligopeptide permease): H2O [inside] + ATP [inside] + motuporin [outside] = ADP [inside] + Phosphate [inside] + H+ [inside] + motuporin [inside]
